Signalling family: Cytokine: TGF
Organism: Homo sapiens
Source: ICELLNET v2

Ligand -> receptor pairs (+ joins subunits):
1. INHBA+INHBB -> ACVR1B+ACVR2B (PMID 8622651, 8721982)
2. INHBA+INHBB -> ACVR1C+ACVR2B (PMID 8622651, 8721982)
3. INHBA+INHBB -> ACVR1B+ACVR2A (PMID 8622651, 8721982)
4. INHBA+INHBB -> ACVR1C+ACVR2A (PMID 8622651, 8721982)
5. BMP15+GDF9 -> BMPR1B+BMPR2+ACVR1B (PMID 23382188)
6. TGFB2 -> TGFBR1+TGFBR2 (PMID 7693660)
7. TGFB3 -> TGFBR1+TGFBR2 (PMID 7693660)
8. TGFB1 -> TGFBR1+TGFBR2 (PMID 7693660, 1333888, 8242743)
9. BMP5 -> ACVR1+BMPR2 (PMID 27481709)
10. BMP6 -> ACVR1+BMPR2 (PMID 27481709)
11. BMP7 -> ACVR1+BMPR2 (PMID 27481709)
12. BMP8A -> ACVR1+BMPR2 (PMID 27481709)
13. BMP8B -> ACVR1+BMPR2 (PMID 27481709)
14. BMP10 -> ACVRL1+BMPR2 (PMID 17878607)
15. GDF2 -> ACVRL1+BMPR2 (PMID 22710174, 27481709)
16. BMP2 -> BMPR1A+BMPR2 (PMID 18436533)
17. BMP4 -> BMPR1A+BMPR2 (PMID 18436533)
18. BMP5 -> BMPR1A+BMPR2 (PMID 27481709)
19. BMP6 -> BMPR1A+BMPR2 (PMID 27481709)
20. BMP7 -> BMPR1A+BMPR2 (PMID 27481709)
21. BMP8A -> BMPR1A+BMPR2 (PMID 27481709)
22. BMP8B -> BMPR1A+BMPR2 (PMID 27481709)
23. GDF5 -> BMPR1A+BMPR2 (PMID 27481709)
24. GDF6 -> BMPR1A+BMPR2 (PMID 27481709)
25. GDF7 -> BMPR1A+BMPR2 (PMID 27481709)
26. BMP15 -> BMPR1B+BMPR2 (PMID 17878607)
27. BMP2 -> BMPR1B+BMPR2 (PMID 18436533)
28. BMP4 -> BMPR1B+BMPR2 (PMID 18436533)
29. BMP5 -> BMPR1B+BMPR2 (PMID 27481709)
30. BMP6 -> BMPR1B+BMPR2 (PMID 27481709)
31. BMP7 -> BMPR1B+BMPR2 (PMID 27481709)
32. BMP8A -> BMPR1B+BMPR2 (PMID 27481709)
33. BMP8B -> BMPR1B+BMPR2 (PMID 27481709)
34. GDF5 -> BMPR1B+BMPR2 (PMID 27481709)
35. GDF6 -> BMPR1B+BMPR2 (PMID 27481709)
36. GDF7 -> BMPR1B+BMPR2 (PMID 27481709)
37. GDF9 -> TGFBR1+BMPR2 (PMID 12135884, 1468485)
38. AMH -> AMHR2+BMPR1A (PMID 32333774)
39. BMP5 -> ACVR1+ACVR2B (PMID 27481709)
40. BMP6 -> ACVR1+ACVR2B (PMID 27481709)
41. BMP7 -> ACVR1+ACVR2B (PMID 27481709)
42. BMP8A -> ACVR1+ACVR2B (PMID 27481709)
43. BMP8B -> ACVR1+ACVR2B (PMID 27481709)
44. NODAL -> ACVR1B+ACVR2B (PMID 17878607)
45. MSTN -> ACVR1B+ACVR2B (PMID 29409020)
46. GDF1 -> ACVR1B+ACVR2B (PMID 22710174, 27481709)
47. GDF11 -> ACVR1B+ACVR2B (PMID 22710174, 27481709)
48. GDF3 -> ACVR1B+ACVR2B (PMID 22710174, 27481709)
49. GDF10 -> ACVR1B+ACVR2B (PMID 31416681, 17878607)
50. INHBA -> ACVR1B+ACVR2B (PMID 8622651, 8721982)
51. INHBB -> ACVR1B+ACVR2B (PMID 8622651, 8721982)
52. NODAL -> ACVR1C+ACVR2B (PMID 17878607)
53. GDF1 -> ACVR1C+ACVR2B (PMID 22710174, 27481709)
54. GDF3 -> ACVR1C+ACVR2B (PMID 22710174, 27481709)
55. INHBB -> ACVR1C+ACVR2B (PMID 8622651, 8721982)
56. BMP10 -> ACVRL1+ACVR2B (PMID 17878607)
57. GDF2 -> ACVRL1+ACVR2B (PMID 22710174, 27481709)
58. BMP2 -> BMPR1A+ACVR2B (PMID 18436533)
59. BMP4 -> BMPR1A+ACVR2B (PMID 18436533)
60. BMP5 -> BMPR1A+ACVR2B (PMID 27481709)
61. BMP6 -> BMPR1A+ACVR2B (PMID 27481709)
62. BMP7 -> BMPR1A+ACVR2B (PMID 27481709)
63. BMP8A -> BMPR1A+ACVR2B (PMID 27481709)
64. BMP8B -> BMPR1A+ACVR2B (PMID 27481709)
65. GDF5 -> BMPR1A+ACVR2B (PMID 27481709)
66. GDF6 -> BMPR1A+ACVR2B (PMID 27481709)
67. GDF7 -> BMPR1A+ACVR2B (PMID 27481709)
68. BMP2 -> BMPR1B+ACVR2B (PMID 18436533)
69. BMP4 -> BMPR1B+ACVR2B (PMID 18436533)
70. BMP5 -> BMPR1B+ACVR2B (PMID 27481709)
71. BMP6 -> BMPR1B+ACVR2B (PMID 27481709)
72. BMP7 -> BMPR1B+ACVR2B (PMID 27481709)
73. BMP8A -> BMPR1B+ACVR2B (PMID 27481709)
74. BMP8B -> BMPR1B+ACVR2B (PMID 27481709)
75. GDF5 -> BMPR1B+ACVR2B (PMID 27481709)
76. GDF6 -> BMPR1B+ACVR2B (PMID 27481709)
77. GDF7 -> BMPR1B+ACVR2B (PMID 27481709)
78. MSTN -> TGFBR1+ACVR2B (PMID 29409020)
79. GDF11 -> TGFBR1+ACVR2B (PMID 16845371, 12414726)
80. BMP5 -> ACVR1+ACVR2A (PMID 27481709)
81. BMP6 -> ACVR1+ACVR2A (PMID 27481709)
82. BMP7 -> ACVR1+ACVR2A (PMID 27481709)
83. BMP8A -> ACVR1+ACVR2A (PMID 27481709)
84. BMP8B -> ACVR1+ACVR2A (PMID 27481709)
85. NODAL -> ACVR1B+ACVR2A (PMID 17878607)
86. GDF1 -> ACVR1B+ACVR2A (PMID 22710174, 27481709)
87. GDF11 -> ACVR1B+ACVR2A (PMID 22710174, 27481709)
88. GDF3 -> ACVR1B+ACVR2A (PMID 22710174, 27481709)
89. INHBA -> ACVR1B+ACVR2A (PMID 8622651, 8721982)
90. INHBB -> ACVR1B+ACVR2A (PMID 8622651, 8721982)
91. NODAL -> ACVR1C+ACVR2A (PMID 17878607)
92. GDF1 -> ACVR1C+ACVR2A (PMID 22710174, 27481709)
93. GDF3 -> ACVR1C+ACVR2A (PMID 22710174, 27481709)
94. INHBB -> ACVR1C+ACVR2A (PMID 8622651, 8721982)
95. BMP10 -> ACVRL1+ACVR2A (PMID 17878607)
96. GDF2 -> ACVRL1+ACVR2A (PMID 22710174, 27481709)
97. BMP2 -> BMPR1A+ACVR2A (PMID 18436533)
98. BMP4 -> BMPR1A+ACVR2A (PMID 18436533)
99. BMP5 -> BMPR1A+ACVR2A (PMID 27481709)
100. BMP6 -> BMPR1A+ACVR2A (PMID 27481709)
101. BMP7 -> BMPR1A+ACVR2A (PMID 27481709)
102. BMP8A -> BMPR1A+ACVR2A (PMID 27481709)
103. BMP8B -> BMPR1A+ACVR2A (PMID 27481709)
104. GDF5 -> BMPR1A+ACVR2A (PMID 27481709)
105. GDF6 -> BMPR1A+ACVR2A (PMID 27481709)
106. GDF7 -> BMPR1A+ACVR2A (PMID 27481709)
107. BMP2 -> BMPR1B+ACVR2A (PMID 18436533)
108. BMP4 -> BMPR1B+ACVR2A (PMID 18436533)
109. BMP5 -> BMPR1B+ACVR2A (PMID 27481709)
110. BMP6 -> BMPR1B+ACVR2A (PMID 27481709)
111. BMP7 -> BMPR1B+ACVR2A (PMID 27481709)
112. BMP8A -> BMPR1B+ACVR2A (PMID 27481709)
113. BMP8B -> BMPR1B+ACVR2A (PMID 27481709)
114. GDF5 -> BMPR1B+ACVR2A (PMID 27481709)
115. GDF6 -> BMPR1B+ACVR2A (PMID 27481709)
116. GDF7 -> BMPR1B+ACVR2A (PMID 27481709)
117. GDF11 -> TGFBR1+ACVR2A (PMID 16845371, 12414726)
118. AMH -> AMHR2+ACVR1 (PMID 32333774)
119. TGFB1 -> TGFBR1+ACVR1 (PMID 29376829)
120. TGFB2 -> TGFBR1+ACVR1 (PMID 29376829)
121. TGFB3 -> TGFBR1+ACVR1 (PMID 29376829)
122. GDF15 -> GFRAL (PMID 28846097, 28953886)
123. TGFB1 -> SCD2 (PMID 14976204)

Ligand-side genes: AMH (Anti-Muellerian hormone); BMP10 (Bone morphogenetic protein 10); BMP15 (Bone morphogenetic protein 15); BMP2 (Bone morphogenetic protein 2); BMP4 (Bone morphogenetic protein 4); BMP5 (Bone morphogenetic protein 5); BMP6 (Bone morphogenetic protein 6); BMP7 (Bone morphogenetic protein 7); BMP8A (Bone morphogenetic protein 8A); BMP8B (Bone morphogenetic protein 8B); GDF1 (Embryonic growth/differentiation factor 1); GDF10 (Growth/differentiation factor 10); GDF11 (Growth/differentiation factor 11); GDF15 (Growth/differentiation factor 15); GDF2 (Growth/differentiation factor 2); GDF3 (Growth/differentiation factor 3); GDF5 (Growth/differentiation factor 5); GDF6 (Growth/differentiation factor 6); GDF7 (Growth/differentiation factor 7); GDF9 (Growth/differentiation factor 9); INHBA (Inhibin beta A chain); INHBB (Inhibin beta B chain); MSTN (Growth/differentiation factor 8); NODAL (Nodal homolog); TGFB1 (Transforming growth factor beta-1 proprotein); TGFB2 (Transforming growth factor beta-2 proprotein); TGFB3 (Transforming growth factor beta-3 proprotein)
Receptor genes: ACVR1 (Activin receptor type-1); ACVR1B (Activin receptor type-1B); ACVR1C (Activin receptor type-1C); ACVR2A (Activin receptor type-2A); ACVR2B (Activin receptor type-2B); ACVRL1 (Activin receptor type-1-like); AMHR2 (Anti-Muellerian hormone type-2 receptor); BMPR1A (Bone morphogenetic protein receptor type-1A); BMPR1B (Bone morphogenetic protein receptor type-1B); BMPR2 (Bone morphogenetic protein receptor type-2); GFRAL (GDNF family receptor alpha-like); SCD2; TGFBR1 (TGF-beta receptor type-1); TGFBR2 (TGF-beta receptor type-2)